L-threonine(out) + L-alanine(in) = L-threonine(in) + L-alanine(out)
Rhea reaction RHEA:74027

Left side:
- L-threonine [L-threonine zwitterion] (outside): CHEBI:57926; formula C4H9NO3, charge 0; SMILES C[C@@H](O)[C@H]([NH3+])C(=O)[O-]
- L-alanine [L-alanine zwitterion] (inside): CHEBI:57972; formula C3H7NO2, charge 0; SMILES C[C@H]([NH3+])C(=O)[O-]
Right side:
- L-threonine [L-threonine zwitterion] (inside): CHEBI:57926; formula C4H9NO3, charge 0; SMILES C[C@@H](O)[C@H]([NH3+])C(=O)[O-]
- L-alanine [L-alanine zwitterion] (outside): CHEBI:57972; formula C3H7NO2, charge 0; SMILES C[C@H]([NH3+])C(=O)[O-]
Reaction SMILES (left to right): C[C@@H](O)[C@H]([NH3+])C(=O)[O-].C[C@H]([NH3+])C(=O)[O-]>>C[C@@H](O)[C@H]([NH3+])C(=O)[O-].C[C@H]([NH3+])C(=O)[O-]
Status: approved, transport across a membrane, chemically balanced.

Enzymes curated in Swiss-Prot (3 proteins, 3 organisms):
- Mus musculus (Mouse): Slc7a10, Asc-type amino acid transporter 1 (P63115; experimental; PMID:10734121)
- Homo sapiens (Human): SLC7A10, Asc-type amino acid transporter 1 (Q9NS82; by similarity)
- Rattus norvegicus (Rat): Slc7a10, Asc-type amino acid transporter 1 (P63116; by similarity)

Literature: PMID:10734121
